Fgg (MGI:MGI:95526)
Organism: Mus musculus
Type: Gene Ontology causal activity model

Other statements:
- Fgg (located in cell cortex (part of megakaryocyte; part of bone marrow)) [direct assay: PMID 15914557]